Text mining of the figure suggests these Homo sapiens genes: UCA1, HOTAIR, WNT5A

Caption: Possible competition mechanism between WIF1 and UCA1 to inhibit or activate WNT5A. With the upregulation of HOTAIR and its inability to silence WIF1, there may be a mutation in the WIF1 promoter that prevents the recognition of WIF1 by HOTAIR, which is observed in this dataset. That would subsequently cause an upregulation of WIF1, which would inhibit its target, WNT5A. WNT5A and its associated lncRNA UCA1 are upregulated. There may be a competition between WIF1 and WNT5A associated with lncRNA, UCA1. UCA1 is known to positively regulate WNT5A. With the upregulation of HOTAIR, WIF1, WNT5A, UCA1, and the Wnt pathway, UCA1 may be competing with WIF1 to positively regulate WNT5A and subsequently the Wnt pathway. The x's indicates this gene contains an SNP found in IGV. WIF1—WIF1-S1 (rs7301320); SFRP4—SFRP4-M1 (rs1802073), SFRP4-3 (rs1052981), SFRP4-S1 (rs1132553), SFRP4-S2 (rs1132552). HOTAIR, HOX transcript antisense RNA; IGV, Integrative Genomics Viewer; lncRNA, long noncoding RNA; UCA1, urothelial carcinoma associated 1; WIF1, Wnt inhibitory factor 1.
Paper: Toward Colorectal Cancer Biomarkers: The Role of Genetic Variation, Wnt Pathway, and Long Noncoding RNAs. Amany I. Abdel-Motaleb, et al. OMICS.  May 2021;25(5):302-312. PMC8110006, F3
Pathway figure: Toward Colorectal Cancer Biomarkers: The Role of Genetic Variation, Wnt Pathway, and Long Noncoding RNAs
